Reaction: N-acetyl-D-mannosamine + 2 H(+) + phosphate = N-acetyl-D-mannosamine 6-phosphate + H2O
Mass and charge balanced.
Compounds:
- N-acetyl-D-mannosamine (MNXM1105881; chebi:63153), C8H15NO6, charge 0, SMILES CC(=O)N[C@@H]1C(O)O[C@H](CO)[C@@H](O)[C@@H]1O
- H(+) (MNXM1; mnx:PROTON), H, charge 1, SMILES [H+]
- phosphate (MNXM9; chebi:43474), HO4P, charge -2, SMILES [H]OP(=O)([O-])[O-]
- N-acetyl-D-mannosamine 6-phosphate (MNXM1105998; chebi:62168), C8H16NO9P, charge 0, SMILES CC(=O)N[C@@H]1C(O)O[C@H](COP(=O)(O)O)[C@@H](O)[C@@H]1O
- H2O (WATER; mnx:WATER), H2O, charge 0, SMILES [H]O[H]

The same reaction in each source database:
- KEGG: N-Acetyl-D-mannosamine + Orthophosphate <=> N-Acetyl-D-mannosamine 6-phosphate + H2O
- ModelSEED: Phosphate + N-Acetyl-D-mannosamine = H2O + N-Acetylmannosamine 6-phosphate
- VMH: hydrogenphosphate + N-acetyl-D-mannosamine => Water + N-acetyl-D-mannosamine 6-phosphate(2-)

Names: R02706
EC numbers: 3.1.3.-
Source identifiers: KEGG R02706, ModelSEED rxn01952, VMH AMAPH
MetaNetX MNXR147765
